4-(5-benzo(1,3)dioxol-5-yl-4-pyridin-2-yl-1H-imidazol-2-yl)benzamide (part 78 of 119)
Homo sapiens, Comparative Toxicogenomics Database, MeSH C459179

- [NOG protein co-treated with mercuric bromide co-treated with dorsomorphin co-treated with 4-(5-benzo(1,3)dioxol-5-yl-4-pyridin-2-yl-1H-imidazol-2-yl)benzamide] results in decreased expression of PIERCE2 mRNA (PMID 27188386)
- [NOG protein co-treated with mercuric bromide co-treated with dorsomorphin co-treated with 4-(5-benzo(1,3)dioxol-5-yl-4-pyridin-2-yl-1H-imidazol-2-yl)benzamide] results in decreased expression of PIK3R5 mRNA (PMID 27188386)
- [NOG protein co-treated with mercuric bromide co-treated with dorsomorphin co-treated with 4-(5-benzo(1,3)dioxol-5-yl-4-pyridin-2-yl-1H-imidazol-2-yl)benzamide] results in decreased expression of PIP4K2A mRNA (PMID 27188386)
- [NOG protein co-treated with mercuric bromide co-treated with dorsomorphin co-treated with 4-(5-benzo(1,3)dioxol-5-yl-4-pyridin-2-yl-1H-imidazol-2-yl)benzamide] results in decreased expression of PKNOX2 mRNA (PMID 27188386)
- [NOG protein co-treated with mercuric bromide co-treated with dorsomorphin co-treated with 4-(5-benzo(1,3)dioxol-5-yl-4-pyridin-2-yl-1H-imidazol-2-yl)benzamide] results in decreased expression of PLXNC1 mRNA (PMID 27188386)
- [NOG protein co-treated with mercuric bromide co-treated with dorsomorphin co-treated with 4-(5-benzo(1,3)dioxol-5-yl-4-pyridin-2-yl-1H-imidazol-2-yl)benzamide] results in decreased expression of POU3F1 mRNA (PMID 27188386)
- [NOG protein co-treated with mercuric bromide co-treated with dorsomorphin co-treated with 4-(5-benzo(1,3)dioxol-5-yl-4-pyridin-2-yl-1H-imidazol-2-yl)benzamide] results in decreased expression of POU3F2 mRNA (PMID 27188386)
- [NOG protein co-treated with mercuric bromide co-treated with dorsomorphin co-treated with 4-(5-benzo(1,3)dioxol-5-yl-4-pyridin-2-yl-1H-imidazol-2-yl)benzamide] results in decreased expression of POU4F1 mRNA (PMID 27188386)
- [NOG protein co-treated with mercuric bromide co-treated with dorsomorphin co-treated with 4-(5-benzo(1,3)dioxol-5-yl-4-pyridin-2-yl-1H-imidazol-2-yl)benzamide] results in decreased expression of PPFIA4 mRNA (PMID 27188386)
- [NOG protein co-treated with mercuric bromide co-treated with dorsomorphin co-treated with 4-(5-benzo(1,3)dioxol-5-yl-4-pyridin-2-yl-1H-imidazol-2-yl)benzamide] results in decreased expression of PPIL2 mRNA (PMID 27188386)
- [NOG protein co-treated with mercuric bromide co-treated with dorsomorphin co-treated with 4-(5-benzo(1,3)dioxol-5-yl-4-pyridin-2-yl-1H-imidazol-2-yl)benzamide] results in decreased expression of PPP1R16A mRNA (PMID 27188386)
- [NOG protein co-treated with mercuric bromide co-treated with dorsomorphin co-treated with 4-(5-benzo(1,3)dioxol-5-yl-4-pyridin-2-yl-1H-imidazol-2-yl)benzamide] results in decreased expression of PPP1R17 mRNA (PMID 27188386)
- [NOG protein co-treated with mercuric bromide co-treated with dorsomorphin co-treated with 4-(5-benzo(1,3)dioxol-5-yl-4-pyridin-2-yl-1H-imidazol-2-yl)benzamide] results in decreased expression of PPP1R1A mRNA (PMID 27188386)
- [NOG protein co-treated with mercuric bromide co-treated with dorsomorphin co-treated with 4-(5-benzo(1,3)dioxol-5-yl-4-pyridin-2-yl-1H-imidazol-2-yl)benzamide] results in decreased expression of PPP2R2B mRNA (PMID 27188386)
- [NOG protein co-treated with mercuric bromide co-treated with dorsomorphin co-treated with 4-(5-benzo(1,3)dioxol-5-yl-4-pyridin-2-yl-1H-imidazol-2-yl)benzamide] results in decreased expression of PRIMA1 mRNA (PMID 27188386)
- [NOG protein co-treated with mercuric bromide co-treated with dorsomorphin co-treated with 4-(5-benzo(1,3)dioxol-5-yl-4-pyridin-2-yl-1H-imidazol-2-yl)benzamide] results in decreased expression of PRKCB mRNA (PMID 27188386)
- [NOG protein co-treated with mercuric bromide co-treated with dorsomorphin co-treated with 4-(5-benzo(1,3)dioxol-5-yl-4-pyridin-2-yl-1H-imidazol-2-yl)benzamide] results in decreased expression of PROK2 mRNA (PMID 27188386)
- [NOG protein co-treated with mercuric bromide co-treated with dorsomorphin co-treated with 4-(5-benzo(1,3)dioxol-5-yl-4-pyridin-2-yl-1H-imidazol-2-yl)benzamide] results in decreased expression of PRORSD1P mRNA (PMID 27188386)
- [NOG protein co-treated with mercuric bromide co-treated with dorsomorphin co-treated with 4-(5-benzo(1,3)dioxol-5-yl-4-pyridin-2-yl-1H-imidazol-2-yl)benzamide] results in decreased expression of PRSS23 mRNA (PMID 27188386)
- [NOG protein co-treated with mercuric bromide co-treated with dorsomorphin co-treated with 4-(5-benzo(1,3)dioxol-5-yl-4-pyridin-2-yl-1H-imidazol-2-yl)benzamide] results in decreased expression of PRUNE2 mRNA (PMID 27188386)
- [NOG protein co-treated with mercuric bromide co-treated with dorsomorphin co-treated with 4-(5-benzo(1,3)dioxol-5-yl-4-pyridin-2-yl-1H-imidazol-2-yl)benzamide] results in decreased expression of PSMB8 mRNA (PMID 27188386)
- [NOG protein co-treated with mercuric bromide co-treated with dorsomorphin co-treated with 4-(5-benzo(1,3)dioxol-5-yl-4-pyridin-2-yl-1H-imidazol-2-yl)benzamide] results in decreased expression of PTGS1 mRNA (PMID 27188386)
- [NOG protein co-treated with mercuric bromide co-treated with dorsomorphin co-treated with 4-(5-benzo(1,3)dioxol-5-yl-4-pyridin-2-yl-1H-imidazol-2-yl)benzamide] results in decreased expression of PTP4A3 mRNA (PMID 27188386)
- [NOG protein co-treated with mercuric bromide co-treated with dorsomorphin co-treated with 4-(5-benzo(1,3)dioxol-5-yl-4-pyridin-2-yl-1H-imidazol-2-yl)benzamide] results in decreased expression of PTX3 mRNA (PMID 27188386)
- [NOG protein co-treated with mercuric bromide co-treated with dorsomorphin co-treated with 4-(5-benzo(1,3)dioxol-5-yl-4-pyridin-2-yl-1H-imidazol-2-yl)benzamide] results in decreased expression of PYGM mRNA (PMID 27188386)
- [NOG protein co-treated with mercuric bromide co-treated with dorsomorphin co-treated with 4-(5-benzo(1,3)dioxol-5-yl-4-pyridin-2-yl-1H-imidazol-2-yl)benzamide] results in decreased expression of RAB33A mRNA (PMID 27188386)
- [NOG protein co-treated with mercuric bromide co-treated with dorsomorphin co-treated with 4-(5-benzo(1,3)dioxol-5-yl-4-pyridin-2-yl-1H-imidazol-2-yl)benzamide] results in decreased expression of RAI2 mRNA (PMID 27188386)
- [NOG protein co-treated with mercuric bromide co-treated with dorsomorphin co-treated with 4-(5-benzo(1,3)dioxol-5-yl-4-pyridin-2-yl-1H-imidazol-2-yl)benzamide] results in decreased expression of RBFOX3 mRNA (PMID 27188386)
- [NOG protein co-treated with mercuric bromide co-treated with dorsomorphin co-treated with 4-(5-benzo(1,3)dioxol-5-yl-4-pyridin-2-yl-1H-imidazol-2-yl)benzamide] results in decreased expression of RBP7 mRNA (PMID 27188386)
- [NOG protein co-treated with mercuric bromide co-treated with dorsomorphin co-treated with 4-(5-benzo(1,3)dioxol-5-yl-4-pyridin-2-yl-1H-imidazol-2-yl)benzamide] results in decreased expression of REEP6 mRNA (PMID 27188386)
- [NOG protein co-treated with mercuric bromide co-treated with dorsomorphin co-treated with 4-(5-benzo(1,3)dioxol-5-yl-4-pyridin-2-yl-1H-imidazol-2-yl)benzamide] results in decreased expression of REPS2 mRNA (PMID 27188386)
- [NOG protein co-treated with mercuric bromide co-treated with dorsomorphin co-treated with 4-(5-benzo(1,3)dioxol-5-yl-4-pyridin-2-yl-1H-imidazol-2-yl)benzamide] results in decreased expression of RET mRNA (PMID 27188386)
- [NOG protein co-treated with mercuric bromide co-treated with dorsomorphin co-treated with 4-(5-benzo(1,3)dioxol-5-yl-4-pyridin-2-yl-1H-imidazol-2-yl)benzamide] results in decreased expression of RFLNB mRNA (PMID 27188386)
- [NOG protein co-treated with mercuric bromide co-treated with dorsomorphin co-treated with 4-(5-benzo(1,3)dioxol-5-yl-4-pyridin-2-yl-1H-imidazol-2-yl)benzamide] results in decreased expression of RFX2 mRNA (PMID 27188386)
- [NOG protein co-treated with mercuric bromide co-treated with dorsomorphin co-treated with 4-(5-benzo(1,3)dioxol-5-yl-4-pyridin-2-yl-1H-imidazol-2-yl)benzamide] results in decreased expression of RFX4 mRNA (PMID 27188386)
- [NOG protein co-treated with mercuric bromide co-treated with dorsomorphin co-treated with 4-(5-benzo(1,3)dioxol-5-yl-4-pyridin-2-yl-1H-imidazol-2-yl)benzamide] results in decreased expression of RGMA mRNA (PMID 27188386)
- [NOG protein co-treated with mercuric bromide co-treated with dorsomorphin co-treated with 4-(5-benzo(1,3)dioxol-5-yl-4-pyridin-2-yl-1H-imidazol-2-yl)benzamide] results in decreased expression of RGMB mRNA (PMID 27188386)
- [NOG protein co-treated with mercuric bromide co-treated with dorsomorphin co-treated with 4-(5-benzo(1,3)dioxol-5-yl-4-pyridin-2-yl-1H-imidazol-2-yl)benzamide] results in decreased expression of RIPPLY3 mRNA (PMID 27188386)
- [NOG protein co-treated with mercuric bromide co-treated with dorsomorphin co-treated with 4-(5-benzo(1,3)dioxol-5-yl-4-pyridin-2-yl-1H-imidazol-2-yl)benzamide] results in decreased expression of RMST mRNA (PMID 27188386)
- [NOG protein co-treated with mercuric bromide co-treated with dorsomorphin co-treated with 4-(5-benzo(1,3)dioxol-5-yl-4-pyridin-2-yl-1H-imidazol-2-yl)benzamide] results in decreased expression of RNF125 mRNA (PMID 27188386)
- [NOG protein co-treated with mercuric bromide co-treated with dorsomorphin co-treated with 4-(5-benzo(1,3)dioxol-5-yl-4-pyridin-2-yl-1H-imidazol-2-yl)benzamide] results in decreased expression of RNF130 mRNA (PMID 27188386)
- [NOG protein co-treated with mercuric bromide co-treated with dorsomorphin co-treated with 4-(5-benzo(1,3)dioxol-5-yl-4-pyridin-2-yl-1H-imidazol-2-yl)benzamide] results in decreased expression of RNF32-DT mRNA (PMID 27188386)
- [NOG protein co-treated with mercuric bromide co-treated with dorsomorphin co-treated with 4-(5-benzo(1,3)dioxol-5-yl-4-pyridin-2-yl-1H-imidazol-2-yl)benzamide] results in decreased expression of ROBO3 mRNA (PMID 27188386)
- [NOG protein co-treated with mercuric bromide co-treated with dorsomorphin co-treated with 4-(5-benzo(1,3)dioxol-5-yl-4-pyridin-2-yl-1H-imidazol-2-yl)benzamide] results in decreased expression of RRAS mRNA (PMID 27188386)
- [NOG protein co-treated with mercuric bromide co-treated with dorsomorphin co-treated with 4-(5-benzo(1,3)dioxol-5-yl-4-pyridin-2-yl-1H-imidazol-2-yl)benzamide] results in decreased expression of RSKR mRNA (PMID 27188386)
- [NOG protein co-treated with mercuric bromide co-treated with dorsomorphin co-treated with 4-(5-benzo(1,3)dioxol-5-yl-4-pyridin-2-yl-1H-imidazol-2-yl)benzamide] results in decreased expression of RSPH9 mRNA (PMID 27188386)
- [NOG protein co-treated with mercuric bromide co-treated with dorsomorphin co-treated with 4-(5-benzo(1,3)dioxol-5-yl-4-pyridin-2-yl-1H-imidazol-2-yl)benzamide] results in decreased expression of RSPO2 mRNA (PMID 27188386)
- [NOG protein co-treated with mercuric bromide co-treated with dorsomorphin co-treated with 4-(5-benzo(1,3)dioxol-5-yl-4-pyridin-2-yl-1H-imidazol-2-yl)benzamide] results in decreased expression of RUNDC3B mRNA (PMID 27188386)
- [NOG protein co-treated with mercuric bromide co-treated with dorsomorphin co-treated with 4-(5-benzo(1,3)dioxol-5-yl-4-pyridin-2-yl-1H-imidazol-2-yl)benzamide] results in decreased expression of SALL3 mRNA (PMID 27188386)
- [NOG protein co-treated with mercuric bromide co-treated with dorsomorphin co-treated with 4-(5-benzo(1,3)dioxol-5-yl-4-pyridin-2-yl-1H-imidazol-2-yl)benzamide] results in decreased expression of SAMD13 mRNA (PMID 27188386)
- [NOG protein co-treated with mercuric bromide co-treated with dorsomorphin co-treated with 4-(5-benzo(1,3)dioxol-5-yl-4-pyridin-2-yl-1H-imidazol-2-yl)benzamide] results in decreased expression of SAMHD1 mRNA (PMID 27188386)
- [NOG protein co-treated with mercuric bromide co-treated with dorsomorphin co-treated with 4-(5-benzo(1,3)dioxol-5-yl-4-pyridin-2-yl-1H-imidazol-2-yl)benzamide] results in decreased expression of SATB2 mRNA (PMID 27188386)
- [NOG protein co-treated with mercuric bromide co-treated with dorsomorphin co-treated with 4-(5-benzo(1,3)dioxol-5-yl-4-pyridin-2-yl-1H-imidazol-2-yl)benzamide] results in decreased expression of SCUBE2 mRNA (PMID 27188386)
- [NOG protein co-treated with mercuric bromide co-treated with dorsomorphin co-treated with 4-(5-benzo(1,3)dioxol-5-yl-4-pyridin-2-yl-1H-imidazol-2-yl)benzamide] results in decreased expression of SEC24B-AS1 mRNA (PMID 27188386)
- [NOG protein co-treated with mercuric bromide co-treated with dorsomorphin co-treated with 4-(5-benzo(1,3)dioxol-5-yl-4-pyridin-2-yl-1H-imidazol-2-yl)benzamide] results in decreased expression of SELENOM mRNA (PMID 27188386)
- [NOG protein co-treated with mercuric bromide co-treated with dorsomorphin co-treated with 4-(5-benzo(1,3)dioxol-5-yl-4-pyridin-2-yl-1H-imidazol-2-yl)benzamide] results in decreased expression of SELENOW mRNA (PMID 27188386)
- [NOG protein co-treated with mercuric bromide co-treated with dorsomorphin co-treated with 4-(5-benzo(1,3)dioxol-5-yl-4-pyridin-2-yl-1H-imidazol-2-yl)benzamide] results in decreased expression of SERPINB1 mRNA (PMID 27188386)
- [NOG protein co-treated with mercuric bromide co-treated with dorsomorphin co-treated with 4-(5-benzo(1,3)dioxol-5-yl-4-pyridin-2-yl-1H-imidazol-2-yl)benzamide] results in decreased expression of SEZ6 mRNA (PMID 27188386)
- [NOG protein co-treated with mercuric bromide co-treated with dorsomorphin co-treated with 4-(5-benzo(1,3)dioxol-5-yl-4-pyridin-2-yl-1H-imidazol-2-yl)benzamide] results in decreased expression of SFRP1 mRNA (PMID 27188386)
- [NOG protein co-treated with mercuric bromide co-treated with dorsomorphin co-treated with 4-(5-benzo(1,3)dioxol-5-yl-4-pyridin-2-yl-1H-imidazol-2-yl)benzamide] results in decreased expression of SHC3 mRNA (PMID 27188386)
- [NOG protein co-treated with mercuric bromide co-treated with dorsomorphin co-treated with 4-(5-benzo(1,3)dioxol-5-yl-4-pyridin-2-yl-1H-imidazol-2-yl)benzamide] results in decreased expression of SHISA6 mRNA (PMID 27188386)
- [NOG protein co-treated with mercuric bromide co-treated with dorsomorphin co-treated with 4-(5-benzo(1,3)dioxol-5-yl-4-pyridin-2-yl-1H-imidazol-2-yl)benzamide] results in decreased expression of SHISAL1 mRNA (PMID 27188386)
- [NOG protein co-treated with mercuric bromide co-treated with dorsomorphin co-treated with 4-(5-benzo(1,3)dioxol-5-yl-4-pyridin-2-yl-1H-imidazol-2-yl)benzamide] results in decreased expression of SIX3 mRNA (PMID 27188386)
- [NOG protein co-treated with mercuric bromide co-treated with dorsomorphin co-treated with 4-(5-benzo(1,3)dioxol-5-yl-4-pyridin-2-yl-1H-imidazol-2-yl)benzamide] results in decreased expression of SIX5 mRNA (PMID 27188386)
- [NOG protein co-treated with mercuric bromide co-treated with dorsomorphin co-treated with 4-(5-benzo(1,3)dioxol-5-yl-4-pyridin-2-yl-1H-imidazol-2-yl)benzamide] results in decreased expression of SKIDA1 mRNA (PMID 27188386)
- [NOG protein co-treated with mercuric bromide co-treated with dorsomorphin co-treated with 4-(5-benzo(1,3)dioxol-5-yl-4-pyridin-2-yl-1H-imidazol-2-yl)benzamide] results in decreased expression of SLC16A3 mRNA (PMID 27188386)
- [NOG protein co-treated with mercuric bromide co-treated with dorsomorphin co-treated with 4-(5-benzo(1,3)dioxol-5-yl-4-pyridin-2-yl-1H-imidazol-2-yl)benzamide] results in decreased expression of SLC18A2 mRNA (PMID 27188386)
- [NOG protein co-treated with mercuric bromide co-treated with dorsomorphin co-treated with 4-(5-benzo(1,3)dioxol-5-yl-4-pyridin-2-yl-1H-imidazol-2-yl)benzamide] results in decreased expression of SLC1A2 mRNA (PMID 27188386)
- [NOG protein co-treated with mercuric bromide co-treated with dorsomorphin co-treated with 4-(5-benzo(1,3)dioxol-5-yl-4-pyridin-2-yl-1H-imidazol-2-yl)benzamide] results in decreased expression of SLC25A21-AS1 mRNA (PMID 27188386)
- [NOG protein co-treated with mercuric bromide co-treated with dorsomorphin co-treated with 4-(5-benzo(1,3)dioxol-5-yl-4-pyridin-2-yl-1H-imidazol-2-yl)benzamide] results in decreased expression of SLC25A53 mRNA (PMID 27188386)
- [NOG protein co-treated with mercuric bromide co-treated with dorsomorphin co-treated with 4-(5-benzo(1,3)dioxol-5-yl-4-pyridin-2-yl-1H-imidazol-2-yl)benzamide] results in decreased expression of SLC6A15 mRNA (PMID 27188386)
- [NOG protein co-treated with mercuric bromide co-treated with dorsomorphin co-treated with 4-(5-benzo(1,3)dioxol-5-yl-4-pyridin-2-yl-1H-imidazol-2-yl)benzamide] results in decreased expression of SLC6A8 mRNA (PMID 27188386)
- [NOG protein co-treated with mercuric bromide co-treated with dorsomorphin co-treated with 4-(5-benzo(1,3)dioxol-5-yl-4-pyridin-2-yl-1H-imidazol-2-yl)benzamide] results in decreased expression of SMKR1 mRNA (PMID 27188386)
- [NOG protein co-treated with mercuric bromide co-treated with dorsomorphin co-treated with 4-(5-benzo(1,3)dioxol-5-yl-4-pyridin-2-yl-1H-imidazol-2-yl)benzamide] results in decreased expression of SMOC1 mRNA (PMID 27188386)
- [NOG protein co-treated with mercuric bromide co-treated with dorsomorphin co-treated with 4-(5-benzo(1,3)dioxol-5-yl-4-pyridin-2-yl-1H-imidazol-2-yl)benzamide] results in decreased expression of SNAP91 mRNA (PMID 27188386)
- [NOG protein co-treated with mercuric bromide co-treated with dorsomorphin co-treated with 4-(5-benzo(1,3)dioxol-5-yl-4-pyridin-2-yl-1H-imidazol-2-yl)benzamide] results in decreased expression of SNCAIP mRNA (PMID 27188386)
- [NOG protein co-treated with mercuric bromide co-treated with dorsomorphin co-treated with 4-(5-benzo(1,3)dioxol-5-yl-4-pyridin-2-yl-1H-imidazol-2-yl)benzamide] results in decreased expression of SNCA mRNA (PMID 27188386)
- [NOG protein co-treated with mercuric bromide co-treated with dorsomorphin co-treated with 4-(5-benzo(1,3)dioxol-5-yl-4-pyridin-2-yl-1H-imidazol-2-yl)benzamide] results in decreased expression of SOBP mRNA (PMID 27188386)
- [NOG protein co-treated with mercuric bromide co-treated with dorsomorphin co-treated with 4-(5-benzo(1,3)dioxol-5-yl-4-pyridin-2-yl-1H-imidazol-2-yl)benzamide] results in decreased expression of SORCS1 mRNA (PMID 27188386)
- [NOG protein co-treated with mercuric bromide co-treated with dorsomorphin co-treated with 4-(5-benzo(1,3)dioxol-5-yl-4-pyridin-2-yl-1H-imidazol-2-yl)benzamide] results in decreased expression of SOX1 mRNA (PMID 27188386)
- [NOG protein co-treated with mercuric bromide co-treated with dorsomorphin co-treated with 4-(5-benzo(1,3)dioxol-5-yl-4-pyridin-2-yl-1H-imidazol-2-yl)benzamide] results in decreased expression of SOX2 mRNA (PMID 27188386)
- [NOG protein co-treated with mercuric bromide co-treated with dorsomorphin co-treated with 4-(5-benzo(1,3)dioxol-5-yl-4-pyridin-2-yl-1H-imidazol-2-yl)benzamide] results in decreased expression of SOX2-OT mRNA (PMID 27188386)
- [NOG protein co-treated with mercuric bromide co-treated with dorsomorphin co-treated with 4-(5-benzo(1,3)dioxol-5-yl-4-pyridin-2-yl-1H-imidazol-2-yl)benzamide] results in decreased expression of SOX6 mRNA (PMID 27188386)
- [NOG protein co-treated with mercuric bromide co-treated with dorsomorphin co-treated with 4-(5-benzo(1,3)dioxol-5-yl-4-pyridin-2-yl-1H-imidazol-2-yl)benzamide] results in decreased expression of SP5 mRNA (PMID 27188386)
- [NOG protein co-treated with mercuric bromide co-treated with dorsomorphin co-treated with 4-(5-benzo(1,3)dioxol-5-yl-4-pyridin-2-yl-1H-imidazol-2-yl)benzamide] results in decreased expression of SPAG4 mRNA (PMID 27188386)
- [NOG protein co-treated with mercuric bromide co-treated with dorsomorphin co-treated with 4-(5-benzo(1,3)dioxol-5-yl-4-pyridin-2-yl-1H-imidazol-2-yl)benzamide] results in decreased expression of SPAG6 mRNA (PMID 27188386)
- [NOG protein co-treated with mercuric bromide co-treated with dorsomorphin co-treated with 4-(5-benzo(1,3)dioxol-5-yl-4-pyridin-2-yl-1H-imidazol-2-yl)benzamide] results in decreased expression of SPON1 mRNA (PMID 27188386)
- [NOG protein co-treated with mercuric bromide co-treated with dorsomorphin co-treated with 4-(5-benzo(1,3)dioxol-5-yl-4-pyridin-2-yl-1H-imidazol-2-yl)benzamide] results in decreased expression of SQLE mRNA (PMID 27188386)
- [NOG protein co-treated with mercuric bromide co-treated with dorsomorphin co-treated with 4-(5-benzo(1,3)dioxol-5-yl-4-pyridin-2-yl-1H-imidazol-2-yl)benzamide] results in decreased expression of SRCIN1 mRNA (PMID 27188386)
- [NOG protein co-treated with mercuric bromide co-treated with dorsomorphin co-treated with 4-(5-benzo(1,3)dioxol-5-yl-4-pyridin-2-yl-1H-imidazol-2-yl)benzamide] results in decreased expression of ST6GAL2 mRNA (PMID 27188386)
- [NOG protein co-treated with mercuric bromide co-treated with dorsomorphin co-treated with 4-(5-benzo(1,3)dioxol-5-yl-4-pyridin-2-yl-1H-imidazol-2-yl)benzamide] results in decreased expression of STK32A mRNA (PMID 27188386)
- [NOG protein co-treated with mercuric bromide co-treated with dorsomorphin co-treated with 4-(5-benzo(1,3)dioxol-5-yl-4-pyridin-2-yl-1H-imidazol-2-yl)benzamide] results in decreased expression of STOX1 mRNA (PMID 27188386)
- [NOG protein co-treated with mercuric bromide co-treated with dorsomorphin co-treated with 4-(5-benzo(1,3)dioxol-5-yl-4-pyridin-2-yl-1H-imidazol-2-yl)benzamide] results in decreased expression of SULF1 mRNA (PMID 27188386)
- [NOG protein co-treated with mercuric bromide co-treated with dorsomorphin co-treated with 4-(5-benzo(1,3)dioxol-5-yl-4-pyridin-2-yl-1H-imidazol-2-yl)benzamide] results in decreased expression of SYNGR3 mRNA (PMID 27188386)
- [NOG protein co-treated with mercuric bromide co-treated with dorsomorphin co-treated with 4-(5-benzo(1,3)dioxol-5-yl-4-pyridin-2-yl-1H-imidazol-2-yl)benzamide] results in decreased expression of SYT9 mRNA (PMID 27188386)
- [NOG protein co-treated with mercuric bromide co-treated with dorsomorphin co-treated with 4-(5-benzo(1,3)dioxol-5-yl-4-pyridin-2-yl-1H-imidazol-2-yl)benzamide] results in decreased expression of TAPT1-AS1 mRNA (PMID 27188386)
- [NOG protein co-treated with mercuric bromide co-treated with dorsomorphin co-treated with 4-(5-benzo(1,3)dioxol-5-yl-4-pyridin-2-yl-1H-imidazol-2-yl)benzamide] results in decreased expression of TCEAL2 mRNA (PMID 27188386)
- [NOG protein co-treated with mercuric bromide co-treated with dorsomorphin co-treated with 4-(5-benzo(1,3)dioxol-5-yl-4-pyridin-2-yl-1H-imidazol-2-yl)benzamide] results in decreased expression of TEKT2 mRNA (PMID 27188386)
- [NOG protein co-treated with mercuric bromide co-treated with dorsomorphin co-treated with 4-(5-benzo(1,3)dioxol-5-yl-4-pyridin-2-yl-1H-imidazol-2-yl)benzamide] results in decreased expression of TIGD7 mRNA (PMID 27188386)
- [NOG protein co-treated with mercuric bromide co-treated with dorsomorphin co-treated with 4-(5-benzo(1,3)dioxol-5-yl-4-pyridin-2-yl-1H-imidazol-2-yl)benzamide] results in decreased expression of TINCR mRNA (PMID 27188386)
- [NOG protein co-treated with mercuric bromide co-treated with dorsomorphin co-treated with 4-(5-benzo(1,3)dioxol-5-yl-4-pyridin-2-yl-1H-imidazol-2-yl)benzamide] results in decreased expression of TMEM132D mRNA (PMID 27188386)
- [NOG protein co-treated with mercuric bromide co-treated with dorsomorphin co-treated with 4-(5-benzo(1,3)dioxol-5-yl-4-pyridin-2-yl-1H-imidazol-2-yl)benzamide] results in decreased expression of TMEM132E mRNA (PMID 27188386)
- [NOG protein co-treated with mercuric bromide co-treated with dorsomorphin co-treated with 4-(5-benzo(1,3)dioxol-5-yl-4-pyridin-2-yl-1H-imidazol-2-yl)benzamide] results in decreased expression of TMEM150C mRNA (PMID 27188386)
- [NOG protein co-treated with mercuric bromide co-treated with dorsomorphin co-treated with 4-(5-benzo(1,3)dioxol-5-yl-4-pyridin-2-yl-1H-imidazol-2-yl)benzamide] results in decreased expression of TMEM163 mRNA (PMID 27188386)
- [NOG protein co-treated with mercuric bromide co-treated with dorsomorphin co-treated with 4-(5-benzo(1,3)dioxol-5-yl-4-pyridin-2-yl-1H-imidazol-2-yl)benzamide] results in decreased expression of TMEM231 mRNA (PMID 27188386)
- [NOG protein co-treated with mercuric bromide co-treated with dorsomorphin co-treated with 4-(5-benzo(1,3)dioxol-5-yl-4-pyridin-2-yl-1H-imidazol-2-yl)benzamide] results in decreased expression of TMEM74 mRNA (PMID 27188386)
- [NOG protein co-treated with mercuric bromide co-treated with dorsomorphin co-treated with 4-(5-benzo(1,3)dioxol-5-yl-4-pyridin-2-yl-1H-imidazol-2-yl)benzamide] results in decreased expression of TMTC4 mRNA (PMID 27188386)
- [NOG protein co-treated with mercuric bromide co-treated with dorsomorphin co-treated with 4-(5-benzo(1,3)dioxol-5-yl-4-pyridin-2-yl-1H-imidazol-2-yl)benzamide] results in decreased expression of TNFRSF19 mRNA (PMID 27188386)
- [NOG protein co-treated with mercuric bromide co-treated with dorsomorphin co-treated with 4-(5-benzo(1,3)dioxol-5-yl-4-pyridin-2-yl-1H-imidazol-2-yl)benzamide] results in decreased expression of TOB1-AS1 mRNA (PMID 27188386)
- [NOG protein co-treated with mercuric bromide co-treated with dorsomorphin co-treated with 4-(5-benzo(1,3)dioxol-5-yl-4-pyridin-2-yl-1H-imidazol-2-yl)benzamide] results in decreased expression of TPBG mRNA (PMID 27188386)
- [NOG protein co-treated with mercuric bromide co-treated with dorsomorphin co-treated with 4-(5-benzo(1,3)dioxol-5-yl-4-pyridin-2-yl-1H-imidazol-2-yl)benzamide] results in decreased expression of TRAPPC6A mRNA (PMID 27188386)
- [NOG protein co-treated with mercuric bromide co-treated with dorsomorphin co-treated with 4-(5-benzo(1,3)dioxol-5-yl-4-pyridin-2-yl-1H-imidazol-2-yl)benzamide] results in decreased expression of TRIM2 mRNA (PMID 27188386)
- [NOG protein co-treated with mercuric bromide co-treated with dorsomorphin co-treated with 4-(5-benzo(1,3)dioxol-5-yl-4-pyridin-2-yl-1H-imidazol-2-yl)benzamide] results in decreased expression of TRMT1L mRNA (PMID 27188386)
- [NOG protein co-treated with mercuric bromide co-treated with dorsomorphin co-treated with 4-(5-benzo(1,3)dioxol-5-yl-4-pyridin-2-yl-1H-imidazol-2-yl)benzamide] results in decreased expression of TRPC4 mRNA (PMID 27188386)
- [NOG protein co-treated with mercuric bromide co-treated with dorsomorphin co-treated with 4-(5-benzo(1,3)dioxol-5-yl-4-pyridin-2-yl-1H-imidazol-2-yl)benzamide] results in decreased expression of TSC2 mRNA (PMID 27188386)
- [NOG protein co-treated with mercuric bromide co-treated with dorsomorphin co-treated with 4-(5-benzo(1,3)dioxol-5-yl-4-pyridin-2-yl-1H-imidazol-2-yl)benzamide] results in decreased expression of TSFM mRNA (PMID 27188386)
- [NOG protein co-treated with mercuric bromide co-treated with dorsomorphin co-treated with 4-(5-benzo(1,3)dioxol-5-yl-4-pyridin-2-yl-1H-imidazol-2-yl)benzamide] results in decreased expression of TSPOAP1-AS1 mRNA (PMID 27188386)
- [NOG protein co-treated with mercuric bromide co-treated with dorsomorphin co-treated with 4-(5-benzo(1,3)dioxol-5-yl-4-pyridin-2-yl-1H-imidazol-2-yl)benzamide] results in decreased expression of TTLL6 mRNA (PMID 27188386)
- [NOG protein co-treated with mercuric bromide co-treated with dorsomorphin co-treated with 4-(5-benzo(1,3)dioxol-5-yl-4-pyridin-2-yl-1H-imidazol-2-yl)benzamide] results in decreased expression of TWIST2 mRNA (PMID 27188386)
- [NOG protein co-treated with mercuric bromide co-treated with dorsomorphin co-treated with 4-(5-benzo(1,3)dioxol-5-yl-4-pyridin-2-yl-1H-imidazol-2-yl)benzamide] results in decreased expression of TYSND1 mRNA (PMID 27188386)
- [NOG protein co-treated with mercuric bromide co-treated with dorsomorphin co-treated with 4-(5-benzo(1,3)dioxol-5-yl-4-pyridin-2-yl-1H-imidazol-2-yl)benzamide] results in decreased expression of UBE2QL1 mRNA (PMID 27188386)
- [NOG protein co-treated with mercuric bromide co-treated with dorsomorphin co-treated with 4-(5-benzo(1,3)dioxol-5-yl-4-pyridin-2-yl-1H-imidazol-2-yl)benzamide] results in decreased expression of UBE3D mRNA (PMID 27188386)
- [NOG protein co-treated with mercuric bromide co-treated with dorsomorphin co-treated with 4-(5-benzo(1,3)dioxol-5-yl-4-pyridin-2-yl-1H-imidazol-2-yl)benzamide] results in decreased expression of ULK2 mRNA (PMID 27188386)
- [NOG protein co-treated with mercuric bromide co-treated with dorsomorphin co-treated with 4-(5-benzo(1,3)dioxol-5-yl-4-pyridin-2-yl-1H-imidazol-2-yl)benzamide] results in decreased expression of UPK1A mRNA (PMID 27188386)
- [NOG protein co-treated with mercuric bromide co-treated with dorsomorphin co-treated with 4-(5-benzo(1,3)dioxol-5-yl-4-pyridin-2-yl-1H-imidazol-2-yl)benzamide] results in decreased expression of VASH1 mRNA (PMID 27188386)
- [NOG protein co-treated with mercuric bromide co-treated with dorsomorphin co-treated with 4-(5-benzo(1,3)dioxol-5-yl-4-pyridin-2-yl-1H-imidazol-2-yl)benzamide] results in decreased expression of VCAM1 mRNA (PMID 27188386)
- [NOG protein co-treated with mercuric bromide co-treated with dorsomorphin co-treated with 4-(5-benzo(1,3)dioxol-5-yl-4-pyridin-2-yl-1H-imidazol-2-yl)benzamide] results in decreased expression of VWF mRNA (PMID 27188386)
- [NOG protein co-treated with mercuric bromide co-treated with dorsomorphin co-treated with 4-(5-benzo(1,3)dioxol-5-yl-4-pyridin-2-yl-1H-imidazol-2-yl)benzamide] results in decreased expression of WASF3 mRNA (PMID 27188386)
- [NOG protein co-treated with mercuric bromide co-treated with dorsomorphin co-treated with 4-(5-benzo(1,3)dioxol-5-yl-4-pyridin-2-yl-1H-imidazol-2-yl)benzamide] results in decreased expression of WNT5B mRNA (PMID 27188386)
- [NOG protein co-treated with mercuric bromide co-treated with dorsomorphin co-treated with 4-(5-benzo(1,3)dioxol-5-yl-4-pyridin-2-yl-1H-imidazol-2-yl)benzamide] results in decreased expression of XPNPEP3 mRNA (PMID 27188386)
- [NOG protein co-treated with mercuric bromide co-treated with dorsomorphin co-treated with 4-(5-benzo(1,3)dioxol-5-yl-4-pyridin-2-yl-1H-imidazol-2-yl)benzamide] results in decreased expression of ZBTB10 mRNA (PMID 27188386)
- [NOG protein co-treated with mercuric bromide co-treated with dorsomorphin co-treated with 4-(5-benzo(1,3)dioxol-5-yl-4-pyridin-2-yl-1H-imidazol-2-yl)benzamide] results in decreased expression of ZBTB16 mRNA (PMID 27188386)
